Mechanism investigation of miR-195 in different stroke mediators, with a particular emphasis on the KLF5/ JNK axis
microRNA-195 attenuates neuronal apoptosis in rats with ischemic stroke through inhibiting KLF5-mediated activation of the JNK signaling pathway. Lisha Chang, et al. Mol Med. 2020;26:31. PMC7146986, F9

The mechanism investigation of miR-195 in different stroke mediators, with a particular emphasis on the KLF5/ JNK axis. Our findings suggested that treatment strategies targeting miR-195 could be performed to suppress neuronal apoptosis and enhance brain plasticity by inhibiting KLF5 and JNK signaling pathway after ischemic stroke in rat models

Automatic matches of the figure's words to Homo sapiens gene names (unchecked): SEMA3A, CX3CR1, CDC42, BAX, KLF5
